Automatic matches of the figure's words to Homo sapiens gene names (unchecked): IL18, IL1B, PYCARD, NLRP3, NFKB1

Caption: Schematic illustration of biological process and signaling pathway of NLRP3 inflammasome and association with CNS disorders. Under the exposure of PAMPs/DAMPs, NF-κB is activated, followed by the promotion of the NLRP3 protein as well as proIL-1β and proIL-18 production. The assembly and formation of the NLRP3 inflammasome through the combination of NLRP3, ASC, and procaspase-1 triggered by further stimulation leads to the production of caspase-1, which catalyzes the transformation from proIL-1β and proIL-18 into IL-1β and IL-18. The production and release of IL-1β and IL-18 induces various forms of inflammatory reaction, thus contributing to the pathogenesis and progression of CNS diseases. The process of NLRP3 inflammasome activation can be blocked by several kinds of NLRP3 inflammasome inhibitors, which serve as potential therapeutic strategies against CNS disorders.
Paper: Targeting NLRP3 Inflammasome in the Treatment of CNS Diseases. Bo-Zong Shao, et al. Front Mol Neurosci. 2018;11:320. PMC6131647, F1
Pathway figure: Schematic illustration of biological process and signaling pathway of NLRP3 inflammasome and association with CNS disorders
